Cytochrome P450 20A1 (gene CYP20A1, UniProt Q5E980, BMDBP00056)

Organism: Bos taurus
Type: enzyme
EC: 1.14.-.-
General function: Secondary metabolites biosynthesis, transport and catabolism

Associated metabolites:
Iron; Heme